N-(1,3-dimethylbutyl)-N'-phenyl-p-phenylenediamine quinone (part 3 of 8)
Mus musculus, Comparative Toxicogenomics Database, MeSH C000729973

- [N-(1,3-dimethylbutyl)-N'-phenyl-1,4-phenylenediamine results in increased abundance of N-(1,3-dimethylbutyl)-N'-phenyl-p-phenylenediamine quinone] which results in decreased expression of DRAXIN mRNA (PMID 38574660)
- [N-(1,3-dimethylbutyl)-N'-phenyl-1,4-phenylenediamine results in increased abundance of N-(1,3-dimethylbutyl)-N'-phenyl-p-phenylenediamine quinone] which results in decreased expression of DSTN mRNA (PMID 38574660)
- [N-(1,3-dimethylbutyl)-N'-phenyl-1,4-phenylenediamine results in increased abundance of N-(1,3-dimethylbutyl)-N'-phenyl-p-phenylenediamine quinone] which results in increased expression of DYNLT1A mRNA (PMID 38574660)
- [N-(1,3-dimethylbutyl)-N'-phenyl-1,4-phenylenediamine results in increased abundance of N-(1,3-dimethylbutyl)-N'-phenyl-p-phenylenediamine quinone] which results in increased expression of DYNLT1B mRNA (PMID 38574660)
- [N-(1,3-dimethylbutyl)-N'-phenyl-1,4-phenylenediamine results in increased abundance of N-(1,3-dimethylbutyl)-N'-phenyl-p-phenylenediamine quinone] which results in increased expression of DYRK1B mRNA (PMID 38574660)
- [N-(1,3-dimethylbutyl)-N'-phenyl-1,4-phenylenediamine results in increased abundance of N-(1,3-dimethylbutyl)-N'-phenyl-p-phenylenediamine quinone] which results in decreased expression of ECI2 mRNA (PMID 38574660)
- [N-(1,3-dimethylbutyl)-N'-phenyl-1,4-phenylenediamine results in increased abundance of N-(1,3-dimethylbutyl)-N'-phenyl-p-phenylenediamine quinone] which results in decreased expression of EDRF1 mRNA (PMID 38574660)
- [N-(1,3-dimethylbutyl)-N'-phenyl-1,4-phenylenediamine results in increased abundance of N-(1,3-dimethylbutyl)-N'-phenyl-p-phenylenediamine quinone] which results in increased expression of EFCAB15 mRNA (PMID 38574660)
- [N-(1,3-dimethylbutyl)-N'-phenyl-1,4-phenylenediamine results in increased abundance of N-(1,3-dimethylbutyl)-N'-phenyl-p-phenylenediamine quinone] which results in increased expression of EGFL7 mRNA (PMID 38574660)
- [N-(1,3-dimethylbutyl)-N'-phenyl-1,4-phenylenediamine results in increased abundance of N-(1,3-dimethylbutyl)-N'-phenyl-p-phenylenediamine quinone] which results in increased expression of EGFLAM mRNA (PMID 38574660)
- [N-(1,3-dimethylbutyl)-N'-phenyl-1,4-phenylenediamine results in increased abundance of N-(1,3-dimethylbutyl)-N'-phenyl-p-phenylenediamine quinone] which results in increased expression of EGLN2 mRNA (PMID 38574660)
- [N-(1,3-dimethylbutyl)-N'-phenyl-1,4-phenylenediamine results in increased abundance of N-(1,3-dimethylbutyl)-N'-phenyl-p-phenylenediamine quinone] which results in increased expression of EHBP1L1 mRNA (PMID 38574660)
- [N-(1,3-dimethylbutyl)-N'-phenyl-1,4-phenylenediamine results in increased abundance of N-(1,3-dimethylbutyl)-N'-phenyl-p-phenylenediamine quinone] which results in increased expression of EHD1 mRNA (PMID 38574660)
- [N-(1,3-dimethylbutyl)-N'-phenyl-1,4-phenylenediamine results in increased abundance of N-(1,3-dimethylbutyl)-N'-phenyl-p-phenylenediamine quinone] which results in decreased expression of EHMT1 mRNA (PMID 38574660)
- [N-(1,3-dimethylbutyl)-N'-phenyl-1,4-phenylenediamine results in increased abundance of N-(1,3-dimethylbutyl)-N'-phenyl-p-phenylenediamine quinone] which results in increased expression of EHMT2 mRNA (PMID 38574660)
- [N-(1,3-dimethylbutyl)-N'-phenyl-1,4-phenylenediamine results in increased abundance of N-(1,3-dimethylbutyl)-N'-phenyl-p-phenylenediamine quinone] which results in decreased expression of EID1 mRNA (PMID 38574660)
- [N-(1,3-dimethylbutyl)-N'-phenyl-1,4-phenylenediamine results in increased abundance of N-(1,3-dimethylbutyl)-N'-phenyl-p-phenylenediamine quinone] which results in increased expression of EIF3K mRNA (PMID 38574660)
- [N-(1,3-dimethylbutyl)-N'-phenyl-1,4-phenylenediamine results in increased abundance of N-(1,3-dimethylbutyl)-N'-phenyl-p-phenylenediamine quinone] which results in decreased expression of ELF1 mRNA (PMID 38574660)
- [N-(1,3-dimethylbutyl)-N'-phenyl-1,4-phenylenediamine results in increased abundance of N-(1,3-dimethylbutyl)-N'-phenyl-p-phenylenediamine quinone] which results in increased expression of ELN mRNA (PMID 38574660)
- [N-(1,3-dimethylbutyl)-N'-phenyl-1,4-phenylenediamine results in increased abundance of N-(1,3-dimethylbutyl)-N'-phenyl-p-phenylenediamine quinone] which results in increased expression of EMILIN2 mRNA (PMID 38574660)
- [N-(1,3-dimethylbutyl)-N'-phenyl-1,4-phenylenediamine results in increased abundance of N-(1,3-dimethylbutyl)-N'-phenyl-p-phenylenediamine quinone] which results in decreased expression of ENPP5 mRNA (PMID 38574660)
- [N-(1,3-dimethylbutyl)-N'-phenyl-1,4-phenylenediamine results in increased abundance of N-(1,3-dimethylbutyl)-N'-phenyl-p-phenylenediamine quinone] which results in increased expression of EPHA10 mRNA (PMID 38574660)
- [N-(1,3-dimethylbutyl)-N'-phenyl-1,4-phenylenediamine results in increased abundance of N-(1,3-dimethylbutyl)-N'-phenyl-p-phenylenediamine quinone] which results in decreased expression of EPHA8 mRNA (PMID 38574660)
- [N-(1,3-dimethylbutyl)-N'-phenyl-1,4-phenylenediamine results in increased abundance of N-(1,3-dimethylbutyl)-N'-phenyl-p-phenylenediamine quinone] which results in decreased expression of EPM2AIP1 mRNA (PMID 38574660)
- [N-(1,3-dimethylbutyl)-N'-phenyl-1,4-phenylenediamine results in increased abundance of N-(1,3-dimethylbutyl)-N'-phenyl-p-phenylenediamine quinone] which results in decreased expression of EPPIN mRNA (PMID 38574660)
- [N-(1,3-dimethylbutyl)-N'-phenyl-1,4-phenylenediamine results in increased abundance of N-(1,3-dimethylbutyl)-N'-phenyl-p-phenylenediamine quinone] which results in decreased expression of ERAP1 mRNA (PMID 38574660)
- [N-(1,3-dimethylbutyl)-N'-phenyl-1,4-phenylenediamine results in increased abundance of N-(1,3-dimethylbutyl)-N'-phenyl-p-phenylenediamine quinone] which results in decreased expression of ERBIN mRNA (PMID 38574660)
- [N-(1,3-dimethylbutyl)-N'-phenyl-1,4-phenylenediamine results in increased abundance of N-(1,3-dimethylbutyl)-N'-phenyl-p-phenylenediamine quinone] which results in decreased expression of ERCC6 mRNA (PMID 38574660)
- [N-(1,3-dimethylbutyl)-N'-phenyl-1,4-phenylenediamine results in increased abundance of N-(1,3-dimethylbutyl)-N'-phenyl-p-phenylenediamine quinone] which results in decreased expression of ERN1 mRNA (PMID 38574660)
- [N-(1,3-dimethylbutyl)-N'-phenyl-1,4-phenylenediamine results in increased abundance of N-(1,3-dimethylbutyl)-N'-phenyl-p-phenylenediamine quinone] which results in decreased expression of ERO1L mRNA (PMID 38574660)
- [N-(1,3-dimethylbutyl)-N'-phenyl-1,4-phenylenediamine results in increased abundance of N-(1,3-dimethylbutyl)-N'-phenyl-p-phenylenediamine quinone] which results in decreased expression of ESCO2 mRNA (PMID 38574660)
- [N-(1,3-dimethylbutyl)-N'-phenyl-1,4-phenylenediamine results in increased abundance of N-(1,3-dimethylbutyl)-N'-phenyl-p-phenylenediamine quinone] which results in decreased expression of ESD mRNA (PMID 38574660)
- [N-(1,3-dimethylbutyl)-N'-phenyl-1,4-phenylenediamine results in increased abundance of N-(1,3-dimethylbutyl)-N'-phenyl-p-phenylenediamine quinone] which results in increased expression of ESRRA mRNA (PMID 38574660)
- [N-(1,3-dimethylbutyl)-N'-phenyl-1,4-phenylenediamine results in increased abundance of N-(1,3-dimethylbutyl)-N'-phenyl-p-phenylenediamine quinone] which results in decreased expression of ETL4 mRNA (PMID 38574660)
- [N-(1,3-dimethylbutyl)-N'-phenyl-1,4-phenylenediamine results in increased abundance of N-(1,3-dimethylbutyl)-N'-phenyl-p-phenylenediamine quinone] which results in decreased expression of EVI5 mRNA (PMID 38574660)
- [N-(1,3-dimethylbutyl)-N'-phenyl-1,4-phenylenediamine results in increased abundance of N-(1,3-dimethylbutyl)-N'-phenyl-p-phenylenediamine quinone] which results in decreased expression of EXOC1 mRNA (PMID 38574660)
- [N-(1,3-dimethylbutyl)-N'-phenyl-1,4-phenylenediamine results in increased abundance of N-(1,3-dimethylbutyl)-N'-phenyl-p-phenylenediamine quinone] which results in decreased expression of EXOC3L4 mRNA (PMID 38574660)
- [N-(1,3-dimethylbutyl)-N'-phenyl-1,4-phenylenediamine results in increased abundance of N-(1,3-dimethylbutyl)-N'-phenyl-p-phenylenediamine quinone] which results in decreased expression of EXOC4 mRNA (PMID 38574660)
- [N-(1,3-dimethylbutyl)-N'-phenyl-1,4-phenylenediamine results in increased abundance of N-(1,3-dimethylbutyl)-N'-phenyl-p-phenylenediamine quinone] which results in increased expression of FADS3 mRNA (PMID 38574660)
- [N-(1,3-dimethylbutyl)-N'-phenyl-1,4-phenylenediamine results in increased abundance of N-(1,3-dimethylbutyl)-N'-phenyl-p-phenylenediamine quinone] which results in increased expression of FAM104A mRNA (PMID 38574660)
- [N-(1,3-dimethylbutyl)-N'-phenyl-1,4-phenylenediamine results in increased abundance of N-(1,3-dimethylbutyl)-N'-phenyl-p-phenylenediamine quinone] which results in increased expression of FAM131A mRNA (PMID 38574660)
- [N-(1,3-dimethylbutyl)-N'-phenyl-1,4-phenylenediamine results in increased abundance of N-(1,3-dimethylbutyl)-N'-phenyl-p-phenylenediamine quinone] which results in decreased expression of FAM13A mRNA (PMID 38574660)
- [N-(1,3-dimethylbutyl)-N'-phenyl-1,4-phenylenediamine results in increased abundance of N-(1,3-dimethylbutyl)-N'-phenyl-p-phenylenediamine quinone] which results in increased expression of FAM170B mRNA (PMID 38574660)
- [N-(1,3-dimethylbutyl)-N'-phenyl-1,4-phenylenediamine results in increased abundance of N-(1,3-dimethylbutyl)-N'-phenyl-p-phenylenediamine quinone] which results in increased expression of FAM187A mRNA (PMID 38574660)
- [N-(1,3-dimethylbutyl)-N'-phenyl-1,4-phenylenediamine results in increased abundance of N-(1,3-dimethylbutyl)-N'-phenyl-p-phenylenediamine quinone] which results in increased expression of FAM187B mRNA (PMID 38574660)
- [N-(1,3-dimethylbutyl)-N'-phenyl-1,4-phenylenediamine results in increased abundance of N-(1,3-dimethylbutyl)-N'-phenyl-p-phenylenediamine quinone] which results in decreased expression of FAM210B mRNA (PMID 38574660)
- [N-(1,3-dimethylbutyl)-N'-phenyl-1,4-phenylenediamine results in increased abundance of N-(1,3-dimethylbutyl)-N'-phenyl-p-phenylenediamine quinone] which results in decreased expression of FAM217B mRNA (PMID 38574660)
- [N-(1,3-dimethylbutyl)-N'-phenyl-1,4-phenylenediamine results in increased abundance of N-(1,3-dimethylbutyl)-N'-phenyl-p-phenylenediamine quinone] which results in increased expression of FAM222B mRNA (PMID 38574660)
- [N-(1,3-dimethylbutyl)-N'-phenyl-1,4-phenylenediamine results in increased abundance of N-(1,3-dimethylbutyl)-N'-phenyl-p-phenylenediamine quinone] which results in increased expression of FAM50B mRNA (PMID 38574660)
- [N-(1,3-dimethylbutyl)-N'-phenyl-1,4-phenylenediamine results in increased abundance of N-(1,3-dimethylbutyl)-N'-phenyl-p-phenylenediamine quinone] which results in decreased expression of FAM78B mRNA (PMID 38574660)
- [N-(1,3-dimethylbutyl)-N'-phenyl-1,4-phenylenediamine results in increased abundance of N-(1,3-dimethylbutyl)-N'-phenyl-p-phenylenediamine quinone] which results in increased expression of FAM83E mRNA (PMID 38574660)
- [N-(1,3-dimethylbutyl)-N'-phenyl-1,4-phenylenediamine results in increased abundance of N-(1,3-dimethylbutyl)-N'-phenyl-p-phenylenediamine quinone] which results in decreased expression of FAR2 mRNA (PMID 38574660)
- [N-(1,3-dimethylbutyl)-N'-phenyl-1,4-phenylenediamine results in increased abundance of N-(1,3-dimethylbutyl)-N'-phenyl-p-phenylenediamine quinone] which results in decreased expression of FASTKD1 mRNA (PMID 38574660)
- [N-(1,3-dimethylbutyl)-N'-phenyl-1,4-phenylenediamine results in increased abundance of N-(1,3-dimethylbutyl)-N'-phenyl-p-phenylenediamine quinone] which results in decreased expression of FBXL3 mRNA (PMID 38574660)
- [N-(1,3-dimethylbutyl)-N'-phenyl-1,4-phenylenediamine results in increased abundance of N-(1,3-dimethylbutyl)-N'-phenyl-p-phenylenediamine quinone] which results in decreased expression of FBXO11 mRNA (PMID 38574660)
- [N-(1,3-dimethylbutyl)-N'-phenyl-1,4-phenylenediamine results in increased abundance of N-(1,3-dimethylbutyl)-N'-phenyl-p-phenylenediamine quinone] which results in increased expression of FBXO2 mRNA (PMID 38574660)
- [N-(1,3-dimethylbutyl)-N'-phenyl-1,4-phenylenediamine results in increased abundance of N-(1,3-dimethylbutyl)-N'-phenyl-p-phenylenediamine quinone] which results in decreased expression of FBXO3 mRNA (PMID 38574660)
- [N-(1,3-dimethylbutyl)-N'-phenyl-1,4-phenylenediamine results in increased abundance of N-(1,3-dimethylbutyl)-N'-phenyl-p-phenylenediamine quinone] which results in increased expression of FBXO46 mRNA (PMID 38574660)
- [N-(1,3-dimethylbutyl)-N'-phenyl-1,4-phenylenediamine results in increased abundance of N-(1,3-dimethylbutyl)-N'-phenyl-p-phenylenediamine quinone] which results in increased expression of FBXW9 mRNA (PMID 38574660)
- [N-(1,3-dimethylbutyl)-N'-phenyl-1,4-phenylenediamine results in increased abundance of N-(1,3-dimethylbutyl)-N'-phenyl-p-phenylenediamine quinone] which results in increased expression of FCGBP mRNA (PMID 38574660)
- [N-(1,3-dimethylbutyl)-N'-phenyl-1,4-phenylenediamine results in increased abundance of N-(1,3-dimethylbutyl)-N'-phenyl-p-phenylenediamine quinone] which results in decreased expression of FCHO2 mRNA (PMID 38574660)
- [N-(1,3-dimethylbutyl)-N'-phenyl-1,4-phenylenediamine results in increased abundance of N-(1,3-dimethylbutyl)-N'-phenyl-p-phenylenediamine quinone] which results in decreased expression of FCHSD2 mRNA (PMID 38574660)
- [N-(1,3-dimethylbutyl)-N'-phenyl-1,4-phenylenediamine results in increased abundance of N-(1,3-dimethylbutyl)-N'-phenyl-p-phenylenediamine quinone] which results in increased expression of FEM1AL mRNA (PMID 38574660)
- [N-(1,3-dimethylbutyl)-N'-phenyl-1,4-phenylenediamine results in increased abundance of N-(1,3-dimethylbutyl)-N'-phenyl-p-phenylenediamine quinone] which results in decreased expression of FERMT2 mRNA (PMID 38574660)
- [N-(1,3-dimethylbutyl)-N'-phenyl-1,4-phenylenediamine results in increased abundance of N-(1,3-dimethylbutyl)-N'-phenyl-p-phenylenediamine quinone] which results in increased expression of FHIT mRNA (PMID 38574660)
- [N-(1,3-dimethylbutyl)-N'-phenyl-1,4-phenylenediamine results in increased abundance of N-(1,3-dimethylbutyl)-N'-phenyl-p-phenylenediamine quinone] which results in decreased expression of FIGNL1 mRNA (PMID 38574660)
- [N-(1,3-dimethylbutyl)-N'-phenyl-1,4-phenylenediamine results in increased abundance of N-(1,3-dimethylbutyl)-N'-phenyl-p-phenylenediamine quinone] which results in decreased expression of FKBP3 mRNA (PMID 38574660)
- [N-(1,3-dimethylbutyl)-N'-phenyl-1,4-phenylenediamine results in increased abundance of N-(1,3-dimethylbutyl)-N'-phenyl-p-phenylenediamine quinone] which results in increased expression of FMNL1 mRNA (PMID 38574660)
- [N-(1,3-dimethylbutyl)-N'-phenyl-1,4-phenylenediamine results in increased abundance of N-(1,3-dimethylbutyl)-N'-phenyl-p-phenylenediamine quinone] which results in decreased expression of FNIP2 mRNA (PMID 38574660)
- [N-(1,3-dimethylbutyl)-N'-phenyl-1,4-phenylenediamine results in increased abundance of N-(1,3-dimethylbutyl)-N'-phenyl-p-phenylenediamine quinone] which results in increased expression of FOXJ1 mRNA (PMID 38574660)
- [N-(1,3-dimethylbutyl)-N'-phenyl-1,4-phenylenediamine results in increased abundance of N-(1,3-dimethylbutyl)-N'-phenyl-p-phenylenediamine quinone] which results in decreased expression of FOXN2 mRNA (PMID 38574660)
- [N-(1,3-dimethylbutyl)-N'-phenyl-1,4-phenylenediamine results in increased abundance of N-(1,3-dimethylbutyl)-N'-phenyl-p-phenylenediamine quinone] which results in decreased expression of FRMD4A mRNA (PMID 38574660)
- [N-(1,3-dimethylbutyl)-N'-phenyl-1,4-phenylenediamine results in increased abundance of N-(1,3-dimethylbutyl)-N'-phenyl-p-phenylenediamine quinone] which results in decreased expression of FRMD6 mRNA (PMID 38574660)
- [N-(1,3-dimethylbutyl)-N'-phenyl-1,4-phenylenediamine results in increased abundance of N-(1,3-dimethylbutyl)-N'-phenyl-p-phenylenediamine quinone] which results in decreased expression of FRMPD1 mRNA (PMID 38574660)
- [N-(1,3-dimethylbutyl)-N'-phenyl-1,4-phenylenediamine results in increased abundance of N-(1,3-dimethylbutyl)-N'-phenyl-p-phenylenediamine quinone] which results in decreased expression of FRS2 mRNA (PMID 38574660)
- [N-(1,3-dimethylbutyl)-N'-phenyl-1,4-phenylenediamine results in increased abundance of N-(1,3-dimethylbutyl)-N'-phenyl-p-phenylenediamine quinone] which results in increased expression of FRS3OS mRNA (PMID 38574660)
- [N-(1,3-dimethylbutyl)-N'-phenyl-1,4-phenylenediamine results in increased abundance of N-(1,3-dimethylbutyl)-N'-phenyl-p-phenylenediamine quinone] which results in decreased expression of FRZB mRNA (PMID 38574660)
- [N-(1,3-dimethylbutyl)-N'-phenyl-1,4-phenylenediamine results in increased abundance of N-(1,3-dimethylbutyl)-N'-phenyl-p-phenylenediamine quinone] which results in increased expression of FSCN3 mRNA (PMID 38574660)
- [N-(1,3-dimethylbutyl)-N'-phenyl-1,4-phenylenediamine results in increased abundance of N-(1,3-dimethylbutyl)-N'-phenyl-p-phenylenediamine quinone] which results in decreased expression of FYB2 mRNA (PMID 38574660)
- [N-(1,3-dimethylbutyl)-N'-phenyl-1,4-phenylenediamine results in increased abundance of N-(1,3-dimethylbutyl)-N'-phenyl-p-phenylenediamine quinone] which results in decreased expression of FYN mRNA (PMID 38574660)
- [N-(1,3-dimethylbutyl)-N'-phenyl-1,4-phenylenediamine results in increased abundance of N-(1,3-dimethylbutyl)-N'-phenyl-p-phenylenediamine quinone] which results in increased expression of FZR1 mRNA (PMID 38574660)
- [N-(1,3-dimethylbutyl)-N'-phenyl-1,4-phenylenediamine results in increased abundance of N-(1,3-dimethylbutyl)-N'-phenyl-p-phenylenediamine quinone] which results in increased expression of GALK1 mRNA (PMID 38574660)
- [N-(1,3-dimethylbutyl)-N'-phenyl-1,4-phenylenediamine results in increased abundance of N-(1,3-dimethylbutyl)-N'-phenyl-p-phenylenediamine quinone] which results in decreased expression of GALNT1 mRNA (PMID 38574660)
- [N-(1,3-dimethylbutyl)-N'-phenyl-1,4-phenylenediamine results in increased abundance of N-(1,3-dimethylbutyl)-N'-phenyl-p-phenylenediamine quinone] which results in increased expression of GALNT10 mRNA (PMID 38574660)
- [N-(1,3-dimethylbutyl)-N'-phenyl-1,4-phenylenediamine results in increased abundance of N-(1,3-dimethylbutyl)-N'-phenyl-p-phenylenediamine quinone] which results in increased expression of GARIN3 mRNA (PMID 38574660)
- [N-(1,3-dimethylbutyl)-N'-phenyl-1,4-phenylenediamine results in increased abundance of N-(1,3-dimethylbutyl)-N'-phenyl-p-phenylenediamine quinone] which results in increased expression of GARIN5A mRNA (PMID 38574660)
- [N-(1,3-dimethylbutyl)-N'-phenyl-1,4-phenylenediamine results in increased abundance of N-(1,3-dimethylbutyl)-N'-phenyl-p-phenylenediamine quinone] which results in increased expression of GATA2 mRNA (PMID 38574660)
- [N-(1,3-dimethylbutyl)-N'-phenyl-1,4-phenylenediamine results in increased abundance of N-(1,3-dimethylbutyl)-N'-phenyl-p-phenylenediamine quinone] which results in decreased expression of GATM mRNA (PMID 38574660)
- [N-(1,3-dimethylbutyl)-N'-phenyl-1,4-phenylenediamine results in increased abundance of N-(1,3-dimethylbutyl)-N'-phenyl-p-phenylenediamine quinone] which results in decreased expression of GCA mRNA (PMID 38574660)
- [N-(1,3-dimethylbutyl)-N'-phenyl-1,4-phenylenediamine results in increased abundance of N-(1,3-dimethylbutyl)-N'-phenyl-p-phenylenediamine quinone] which results in increased expression of GDPD5 mRNA (PMID 38574660)
- [N-(1,3-dimethylbutyl)-N'-phenyl-1,4-phenylenediamine results in increased abundance of N-(1,3-dimethylbutyl)-N'-phenyl-p-phenylenediamine quinone] which results in increased expression of GEMIN4 mRNA (PMID 38574660)
- [N-(1,3-dimethylbutyl)-N'-phenyl-1,4-phenylenediamine results in increased abundance of N-(1,3-dimethylbutyl)-N'-phenyl-p-phenylenediamine quinone] which results in increased expression of GGN mRNA (PMID 38574660)
- [N-(1,3-dimethylbutyl)-N'-phenyl-1,4-phenylenediamine results in increased abundance of N-(1,3-dimethylbutyl)-N'-phenyl-p-phenylenediamine quinone] which results in increased expression of GHRL mRNA (PMID 38574660)
- [N-(1,3-dimethylbutyl)-N'-phenyl-1,4-phenylenediamine results in increased abundance of N-(1,3-dimethylbutyl)-N'-phenyl-p-phenylenediamine quinone] which results in increased expression of GINS2 mRNA (PMID 38574660)
- [N-(1,3-dimethylbutyl)-N'-phenyl-1,4-phenylenediamine results in increased abundance of N-(1,3-dimethylbutyl)-N'-phenyl-p-phenylenediamine quinone] which results in decreased expression of GINS3 mRNA (PMID 38574660)
- [N-(1,3-dimethylbutyl)-N'-phenyl-1,4-phenylenediamine results in increased abundance of N-(1,3-dimethylbutyl)-N'-phenyl-p-phenylenediamine quinone] which results in decreased expression of GJA1 mRNA (PMID 38574660)
- [N-(1,3-dimethylbutyl)-N'-phenyl-1,4-phenylenediamine results in increased abundance of N-(1,3-dimethylbutyl)-N'-phenyl-p-phenylenediamine quinone] which results in decreased expression of GK5 mRNA (PMID 38574660)
- [N-(1,3-dimethylbutyl)-N'-phenyl-1,4-phenylenediamine results in increased abundance of N-(1,3-dimethylbutyl)-N'-phenyl-p-phenylenediamine quinone] which results in decreased expression of GLS mRNA (PMID 38574660)
- [N-(1,3-dimethylbutyl)-N'-phenyl-1,4-phenylenediamine results in increased abundance of N-(1,3-dimethylbutyl)-N'-phenyl-p-phenylenediamine quinone] which results in decreased expression of GLUD1 mRNA (PMID 38574660)
- [N-(1,3-dimethylbutyl)-N'-phenyl-1,4-phenylenediamine results in increased abundance of N-(1,3-dimethylbutyl)-N'-phenyl-p-phenylenediamine quinone] which results in decreased expression of GNAI3 mRNA (PMID 38574660)
- [N-(1,3-dimethylbutyl)-N'-phenyl-1,4-phenylenediamine results in increased abundance of N-(1,3-dimethylbutyl)-N'-phenyl-p-phenylenediamine quinone] which results in decreased expression of GNAI3 protein (PMID 38574660)
- [N-(1,3-dimethylbutyl)-N'-phenyl-1,4-phenylenediamine results in increased abundance of N-(1,3-dimethylbutyl)-N'-phenyl-p-phenylenediamine quinone] which results in increased expression of GNB1L mRNA (PMID 38574660)
- [N-(1,3-dimethylbutyl)-N'-phenyl-1,4-phenylenediamine results in increased abundance of N-(1,3-dimethylbutyl)-N'-phenyl-p-phenylenediamine quinone] which results in decreased expression of GNG12 mRNA (PMID 38574660)
- [N-(1,3-dimethylbutyl)-N'-phenyl-1,4-phenylenediamine results in increased abundance of N-(1,3-dimethylbutyl)-N'-phenyl-p-phenylenediamine quinone] which results in decreased expression of GNPTAB mRNA (PMID 38574660)
- [N-(1,3-dimethylbutyl)-N'-phenyl-1,4-phenylenediamine results in increased abundance of N-(1,3-dimethylbutyl)-N'-phenyl-p-phenylenediamine quinone] which results in decreased expression of GPAM mRNA (PMID 38574660)
- [N-(1,3-dimethylbutyl)-N'-phenyl-1,4-phenylenediamine results in increased abundance of N-(1,3-dimethylbutyl)-N'-phenyl-p-phenylenediamine quinone] which results in increased expression of GPANK1 mRNA (PMID 38574660)
- [N-(1,3-dimethylbutyl)-N'-phenyl-1,4-phenylenediamine results in increased abundance of N-(1,3-dimethylbutyl)-N'-phenyl-p-phenylenediamine quinone] which results in decreased expression of GPC4 mRNA (PMID 38574660)
- [N-(1,3-dimethylbutyl)-N'-phenyl-1,4-phenylenediamine results in increased abundance of N-(1,3-dimethylbutyl)-N'-phenyl-p-phenylenediamine quinone] which results in increased expression of GPR108 mRNA (PMID 38574660)
- [N-(1,3-dimethylbutyl)-N'-phenyl-1,4-phenylenediamine results in increased abundance of N-(1,3-dimethylbutyl)-N'-phenyl-p-phenylenediamine quinone] which results in increased expression of GPR62 mRNA (PMID 38574660)
- [N-(1,3-dimethylbutyl)-N'-phenyl-1,4-phenylenediamine results in increased abundance of N-(1,3-dimethylbutyl)-N'-phenyl-p-phenylenediamine quinone] which results in decreased expression of GPRASP1 mRNA (PMID 38574660)
- [N-(1,3-dimethylbutyl)-N'-phenyl-1,4-phenylenediamine results in increased abundance of N-(1,3-dimethylbutyl)-N'-phenyl-p-phenylenediamine quinone] which results in decreased expression of GPRASP2 mRNA (PMID 38574660)
- [N-(1,3-dimethylbutyl)-N'-phenyl-1,4-phenylenediamine results in increased abundance of N-(1,3-dimethylbutyl)-N'-phenyl-p-phenylenediamine quinone] which results in increased expression of GPX4 mRNA (PMID 38574660)
- [N-(1,3-dimethylbutyl)-N'-phenyl-1,4-phenylenediamine results in increased abundance of N-(1,3-dimethylbutyl)-N'-phenyl-p-phenylenediamine quinone] which results in increased expression of GRIN2B mRNA (PMID 38574660)
- [N-(1,3-dimethylbutyl)-N'-phenyl-1,4-phenylenediamine results in increased abundance of N-(1,3-dimethylbutyl)-N'-phenyl-p-phenylenediamine quinone] which results in increased expression of GRIN2D mRNA (PMID 38574660)
- [N-(1,3-dimethylbutyl)-N'-phenyl-1,4-phenylenediamine results in increased abundance of N-(1,3-dimethylbutyl)-N'-phenyl-p-phenylenediamine quinone] which results in increased expression of GSDMCL-PS mRNA (PMID 38574660)
- [N-(1,3-dimethylbutyl)-N'-phenyl-1,4-phenylenediamine results in increased abundance of N-(1,3-dimethylbutyl)-N'-phenyl-p-phenylenediamine quinone] which results in decreased expression of GSTA4 mRNA (PMID 38574660)
- [N-(1,3-dimethylbutyl)-N'-phenyl-1,4-phenylenediamine results in increased abundance of N-(1,3-dimethylbutyl)-N'-phenyl-p-phenylenediamine quinone] which results in decreased expression of GSTK1 mRNA (PMID 38574660)
- [N-(1,3-dimethylbutyl)-N'-phenyl-1,4-phenylenediamine results in increased abundance of N-(1,3-dimethylbutyl)-N'-phenyl-p-phenylenediamine quinone] which results in decreased expression of GSTM2 mRNA (PMID 38574660)
- [N-(1,3-dimethylbutyl)-N'-phenyl-1,4-phenylenediamine results in increased abundance of N-(1,3-dimethylbutyl)-N'-phenyl-p-phenylenediamine quinone] which results in decreased expression of GSTM6 mRNA (PMID 38574660)
- [N-(1,3-dimethylbutyl)-N'-phenyl-1,4-phenylenediamine results in increased abundance of N-(1,3-dimethylbutyl)-N'-phenyl-p-phenylenediamine quinone] which results in decreased expression of GSTM7 mRNA (PMID 38574660)
- [N-(1,3-dimethylbutyl)-N'-phenyl-1,4-phenylenediamine results in increased abundance of N-(1,3-dimethylbutyl)-N'-phenyl-p-phenylenediamine quinone] which results in increased expression of H1F7 mRNA (PMID 38574660)
- [N-(1,3-dimethylbutyl)-N'-phenyl-1,4-phenylenediamine results in increased abundance of N-(1,3-dimethylbutyl)-N'-phenyl-p-phenylenediamine quinone] which results in increased expression of H2AB3 mRNA (PMID 38574660)
- [N-(1,3-dimethylbutyl)-N'-phenyl-1,4-phenylenediamine results in increased abundance of N-(1,3-dimethylbutyl)-N'-phenyl-p-phenylenediamine quinone] which results in increased expression of H2AL1B mRNA (PMID 38574660)
- [N-(1,3-dimethylbutyl)-N'-phenyl-1,4-phenylenediamine results in increased abundance of N-(1,3-dimethylbutyl)-N'-phenyl-p-phenylenediamine quinone] which results in increased expression of H2AL1M mRNA (PMID 38574660)
- [N-(1,3-dimethylbutyl)-N'-phenyl-1,4-phenylenediamine results in increased abundance of N-(1,3-dimethylbutyl)-N'-phenyl-p-phenylenediamine quinone] which results in increased expression of H2AL1N mRNA (PMID 38574660)
- [N-(1,3-dimethylbutyl)-N'-phenyl-1,4-phenylenediamine results in increased abundance of N-(1,3-dimethylbutyl)-N'-phenyl-p-phenylenediamine quinone] which results in increased expression of H2AL2A mRNA (PMID 38574660)
- [N-(1,3-dimethylbutyl)-N'-phenyl-1,4-phenylenediamine results in increased abundance of N-(1,3-dimethylbutyl)-N'-phenyl-p-phenylenediamine quinone] which results in increased expression of H2BL1 mRNA (PMID 38574660)
- [N-(1,3-dimethylbutyl)-N'-phenyl-1,4-phenylenediamine results in increased abundance of N-(1,3-dimethylbutyl)-N'-phenyl-p-phenylenediamine quinone] which results in decreased expression of HACD3 mRNA (PMID 38574660)
- [N-(1,3-dimethylbutyl)-N'-phenyl-1,4-phenylenediamine results in increased abundance of N-(1,3-dimethylbutyl)-N'-phenyl-p-phenylenediamine quinone] which results in increased expression of HAP1 mRNA (PMID 38574660)
- [N-(1,3-dimethylbutyl)-N'-phenyl-1,4-phenylenediamine results in increased abundance of N-(1,3-dimethylbutyl)-N'-phenyl-p-phenylenediamine quinone] which results in decreased expression of HAUS6 mRNA (PMID 38574660)
- [N-(1,3-dimethylbutyl)-N'-phenyl-1,4-phenylenediamine results in increased abundance of N-(1,3-dimethylbutyl)-N'-phenyl-p-phenylenediamine quinone] which results in decreased expression of HCFC1 mRNA (PMID 38574660)
- [N-(1,3-dimethylbutyl)-N'-phenyl-1,4-phenylenediamine results in increased abundance of N-(1,3-dimethylbutyl)-N'-phenyl-p-phenylenediamine quinone] which results in increased expression of HEG1 mRNA (PMID 38574660)
- [N-(1,3-dimethylbutyl)-N'-phenyl-1,4-phenylenediamine results in increased abundance of N-(1,3-dimethylbutyl)-N'-phenyl-p-phenylenediamine quinone] which results in decreased expression of HELLS mRNA (PMID 38574660)
- [N-(1,3-dimethylbutyl)-N'-phenyl-1,4-phenylenediamine results in increased abundance of N-(1,3-dimethylbutyl)-N'-phenyl-p-phenylenediamine quinone] which results in decreased expression of HEPACAM2 mRNA (PMID 38574660)
- [N-(1,3-dimethylbutyl)-N'-phenyl-1,4-phenylenediamine results in increased abundance of N-(1,3-dimethylbutyl)-N'-phenyl-p-phenylenediamine quinone] which results in decreased expression of HES1 mRNA (PMID 38574660)
- [N-(1,3-dimethylbutyl)-N'-phenyl-1,4-phenylenediamine results in increased abundance of N-(1,3-dimethylbutyl)-N'-phenyl-p-phenylenediamine quinone] which results in decreased expression of HFM1 mRNA (PMID 38574660)
